# CRL3 E3 ubiquitin ligase complex, SPOP variant
Organism: Homo sapiens
Complex Portal accession: CPX-2300

E3 ubiquitin ligase which catalyzes the transfer of ubiquitin from an E2 enzyme to a substrate bound to a substrate receptor by promoting the formation of an isopeptide bond between the Ub carboxy-terminus and specific lysine side chains on the substrate. SPOP is required to maintain normal cellular growth and development and its targets include the polycomb protein BMI1 (P35226), the apoptosis factor DAXX (Q9UER7), the pancreatic and duodenal homeobox protein PDX1 (P52945), and the Hedgehog signaling transcription factors GLI2 (P10070) and GLI3 (P10071). SPOP forms linear higher-order oligomers which enables it to present multiple MATH domains (IPR002083) for binding to multiple low-affinity motifs in a single substrate, resulting in an overall increased affinity through avidity effects. SPOP oligomerization is also involved in phase separation.

Properties: The cullin protein (CUL3) acts as an assembly factor that provides a scaffold for assembly of a RING box-domain protein (RBX1) and a BTB (Bric-a-brac, Tramtrack, and Broad) domain-containing proteins as substrate receptor. The BTB adaptor domain dimerizes and recruits two CUL3 subunits into the CRL3 complex via an 8 amino acid N-terminal extension sequence of CUL3 which enables binding to the 3-box, a two-helix extension of the BTB domain, in a hydrophobic groove centrally located between the BTB and BACK domains of the adaptor. The BTB-containing proteins typically host a second protein-protein interaction domain, so that a single subunit functions as both adaptor and substrate-recognition module. Both the SPOP BTB (IPR000210) and BACK (IPR034089) domains can homodimerize, resulting in the formation of linear higher-order SPOP oligomers with alternating BTB-BTB and BACK-BACK interfaces

Gene Ontology: ubiquitin binding (GO:0043130); ubiquitin protein ligase activity (GO:0061630); proteasome-mediated ubiquitin-dependent protein catabolic process (GO:0043161); Cul3-RING ubiquitin ligase complex (GO:0031463)

Components:
- SPOP (Speckle-type POZ protein, UniProt O43791)
- RBX1 (E3 ubiquitin-protein ligase RBX1, UniProt P62877), 2 copies
- CUL3 (Cullin-3, UniProt Q13618), 2 copies

EC: 2.3.2.32
PDB structures: 4EOZ
Evidence: biological system reconstruction evidence based on inference from background scientific knowledge used in manual assertion (ECO:0005547)
References: PMID 23999291, PMID 22632832, PMID 36856266